Enzyme: Transferred to 5.4.99.64
EC 5.3.3.20
Class: Isomerases > Intramolecular oxidoreductases > Transposing C=C bonds

## Comment
- Transferred entry: 2-hydroxyisobutanoyl-CoA mutase. Now EC 5.4.99.64, 2-hydroxyisobutanoyl-CoA mutase

## History
- EC 5.3.3.20 created 2016, deleted 2017
